EC 2.3.1.201: UDP-2-acetamido-3-amino-2,3-dideoxy-glucuronate N-acetyltransferase (BRENDA)
Reaction: acetyl-CoA + UDP-2-acetamido-3-amino-2,3-dideoxy-alpha-D-glucuronate = CoA + UDP-2,3-diacetamido-2,3-dideoxy-alpha-D-glucuronate
Class: Transferases > Acyltransferases > Transferring groups other than aminoacyl groups
Synonyms: UDP-2-acetamido-3-amino-2,3-dideoxy-D-glucuronic acid3-N-acetyltransferase, UDP-2-acetamido-3-amino-2,3-dideoxy-glucuronate N-acetyltransferase, WbpD, WlbB
MetaCyc pathways: UDP-2,3-diacetamido-2,3-dideoxy-alpha-D-mannuronate biosynthesis

Protein:
- Pseudomonas aeruginosa PAO1 [Larkin 2010]
- gene wbpD; Pseudomonas aeruginosa [Westman 2008]
- serotype O5; Pseudomonas aeruginosa [Wenzel 2005, Larkin 2009]
- PGN_0002 (B2RGM6); Porphyromonas gingivalis, Porphyromonas gingivalis DSM 20709 [Shoji 2014]
- wbpD (G3XD01); Pseudomonas aeruginosa [Westman 2009]
- wlbB (A9IH93); Bordetella petrii, Bordetella petrii ATCC BAA-461, Bordetella petrii DSM 12804 [Thoden 2010, Ma 2015]

Natural substrates and products:
- the enzyme is involved in the biosynthesis of a rare di-N-acetylated sugar in the lipopolysaccharide 2,3-diacetamido-2,3-dideoxy-D-mannuronic acid; Pseudomonas aeruginosa [Westman 2008]
- acetyl-CoA + UDP-2-acetamido-3-amino-2,3-dideoxy-alpha-D-glucuronate -> CoA + UDP-2,3-diacetamido-2,3-dideoxy-alpha-D-glucuronate; Pseudomonas aeruginosa [Westman 2008]

Substrates and products:
- no activity with UDP-GlcNAcA, UDP-GlcNAc, and UDP-2-acetamido-4-amino-2,4,6-trideoxy-D-glucosamine; Pseudomonas aeruginosa [Larkin 2009]
- no substrate: UDP-GlcNAcA, UDP-GlcNAc, and UDP-2-acetamido-4-amino-2,4,6-trideoxy-D-glucosamine; Pseudomonas aeruginosa PAO1 [Larkin 2010]
- acetyl-CoA + UDP-2-acetamido-3-amino-2,3-dideoxy-alpha-D-glucuronate -> CoA + UDP-2,3-diacetamido-2,3-dideoxy-alpha-D-glucuronate; Pseudomonas aeruginosa, Pseudomonas aeruginosa PAO1, Bordetella petrii, Bordetella petrii ATCC BAA-461 [Wenzel 2005, Larkin 2010, Westman 2009, Larkin 2009, Thoden 2010]

Cofactors:
- acetyl-CoA; Pseudomonas aeruginosa [Westman 2008]
- NAD+; Pseudomonas aeruginosa [Larkin 2009]
- pyridoxal 5'-phosphate; Pseudomonas aeruginosa [Larkin 2009]

KM:
- 0.107 mM for UDP-2-acetamido-3-amino-2,3-dideoxy-alpha-D-glucuronate (30°C, pH 7.0); Pseudomonas aeruginosa PAO1 [Larkin 2010]
- 0.107 mM for UDP-2-acetamido-3-amino-2,3-dideoxy-alpha-D-glucuronate (in 50 mM HEPES (pH 8.0), 2.5 mM dithiothreitol, and 2 mM MgCl2, at 30°C); Pseudomonas aeruginosa [Larkin 2009]

kcat:
- 48.3 s-1 for UDP-2-acetamido-3-amino-2,3-dideoxy-alpha-D-glucuronate (in 50 mM HEPES (pH 8.0), 2.5 mM dithiothreitol, and 2 mM MgCl2, at 30°C); Pseudomonas aeruginosa [Larkin 2009]

kcat/KM:
- 48.3 mM-1 s-1 for UDP-2-acetamido-3-amino-2,3-dideoxy-alpha-D-glucuronate (30°C, pH 7.0); Pseudomonas aeruginosa PAO1 [Larkin 2010]

Function:
- physiological function (gene PGN_0002 is a wbpD homolog which is required for synthesis of UDP-ManNAc(3NAc)A. A PGN_0002-deficient mutant demonstrates an A-LPS biosynthesis deficiency, a pigmentless phenotype and reduced hemagglutination and gingipain activities on the cell surface compared with wild-type cells. PGN_0002 mutants are not immunoreactive to anti-A-LPS, and no HBP35 and Rgp diffuse bands are observed); Porphyromonas gingivalis [Shoji 2014]
- physiological function (the enzyme is required for B-band O-antigen biosynthesis in Pseudomonas aeruginosa); Pseudomonas aeruginosa [Wenzel 2005]

Variants:
- construction of a gene wbpD knockout strain, functional complementation by expression of WbpB from Bordetella pertussis, overview; Pseudomonas aeruginosa [Westman 2008]
- K136A (the mutation reduces the stabilizing effects of acetyl-CoA); Pseudomonas aeruginosa [Wenzel 2005]
- K136R (the mutation showed no discernible effect the stabilizing effects of acetyl-CoA on the purified mutant protein); Pseudomonas aeruginosa [Wenzel 2005]

Subunits:
- x * 22700, predicted from amino acid sequence; Pseudomonas aeruginosa [Westman 2009]
- homotrimer (3 * 22726, His-tagged enzyme, calculated from amino acid sequence); Pseudomonas aeruginosa [Wenzel 2005]
- homotrimer (3 * 22726, MALDI-TOF mass spectrometry); Pseudomonas aeruginosa [Wenzel 2005]
- homotrimer (3 * 23000, His-tagged enzyme, SDS-PAGE); Pseudomonas aeruginosa [Wenzel 2005]
- trimer (x-ray crystallography); Bordetella petrii [Thoden 2010]

Molecular weight:
- 22700 Da (x * 22700, predicted from amino acid sequence); Pseudomonas aeruginosa [Westman 2009]
- 22726 Da (3 * 22726, His-tagged enzyme, calculated from amino acid sequence); Pseudomonas aeruginosa [Wenzel 2005]
- 22726 Da (3 * 22726, MALDI-TOF mass spectrometry); Pseudomonas aeruginosa [Wenzel 2005]
- 23000 Da (3 * 23000, His-tagged enzyme, SDS-PAGE); Pseudomonas aeruginosa [Wenzel 2005]
- 61000 Da (His-tagged enzyme, gel filtration); Pseudomonas aeruginosa [Wenzel 2005]
- 68180 Da (MALDI-TOF mass spectrometry); Pseudomonas aeruginosa [Wenzel 2005]

pH optimum:
- 7; Pseudomonas aeruginosa PAO1, Pseudomonas aeruginosa [Larkin 2010, Larkin 2009]

pH range:
- 5.5-10; Pseudomonas aeruginosa PAO1, Pseudomonas aeruginosa [Larkin 2010, Larkin 2009]

Temperature optimum:
- 30 °C; Pseudomonas aeruginosa PAO1, Pseudomonas aeruginosa [Larkin 2010, Larkin 2009]

Temperature range:
- 4-65 °C; Pseudomonas aeruginosa PAO1, Pseudomonas aeruginosa [Larkin 2010, Larkin 2009]

pI:
- 8 (pI-value of above 8.0, isoelectric focusing); Pseudomonas aeruginosa [Wenzel 2005]
- 8.2 (calculated from amino acid sequence); Pseudomonas aeruginosa [Wenzel 2005]

Stability:
- incubation of the enzyme with acetyl-CoA significantly enhances the stability of the protein and prevents precipitation over a course of 14 days; Pseudomonas aeruginosa [Wenzel 2005]

Crystal structure:
- hanging drop vapor diffusion method. The enzyme complexed with acetyl-CoA and UDP is crystallized at pH 8.0 in the presence of 100 mM HEPPS, 16-20% (w/v) poly(ethylene glycol) 3400 and 210 mM tetramethylammonium chloride. The enzyme bound to CoA and UDP-2-acetamido-3-amino-2,3-dideoxy-alpha-D-glucuronate is crystallized using 17% (w/v) poly(ethylene glycol) 3400, 300 mM NaCl, 100 mM HEPPS (pH 8.0), 210 mM tetramethylammonium chloride; Bordetella petrii [Thoden 2010]
- QM/MM calculations reveal two sequential steps in the catalyzation process. The nucleophilic attack of the C3-amino group of the substrate on the carbonyl carbon of acetyl-CoA occurs in concert with the departure of CoA from acetyl-CoA, generating a negatively charged CoA and a positively charged intermediate. Subsequently, the sulfur anion of CoA accepts the proton of the positively charged intermediate to yield the final product. Asn84 is important for promoting the catalysis by forming a hydrogen bond with the C3-amino group to position the lone pair of the electrons of the C3-amino group in an ideal orientation for nucleophilic attack and stabilize the transition states and intermediate; Bordetella petrii [Ma 2015]

Cloning:
- expressed as an N-terminally histidine-tagged fusion protein in Escherichia coli BL21(DE3) pLysS cells; Pseudomonas aeruginosa [Wenzel 2005]
- expressed in Escherichia coli BL21-CodonPlus(DE3) RIL cells; Pseudomonas aeruginosa [Larkin 2009]
- expressed in Escherichia coli Rosetta(DE3) cells; Bordetella petrii [Thoden 2010]
- expressed in Escherichia coli Tuner(DE3) cells; Pseudomonas aeruginosa [Westman 2009]
- expression in Escherichia coli; Pseudomonas aeruginosa PAO1 [Larkin 2010]
- gene wbpD, expression and subcloning of His6-tagged WbpD in Escherichia coli strain BL21(DE3); Pseudomonas aeruginosa [Westman 2008]

Purification:
- Ni-NTA agarose column chromatography; Pseudomonas aeruginosa [Wenzel 2005]
- Ni-NTA agarose resin column chromatography, gel filtration; Pseudomonas aeruginosa [Larkin 2009]
- Ni-NTA column chromatography; Bordetella petrii [Thoden 2010]
- nickel-nitrilotriacetic acid-agarose column chromatography; Pseudomonas aeruginosa [Westman 2009]
- recombinant enzyme; Pseudomonas aeruginosa PAO1 [Larkin 2010]
- recombinant His6-tagged WbpD from Escherichia coli strain BL21(DE3); Pseudomonas aeruginosa [Westman 2008]

Application:
- synthesis (the enzymes WbpA, WbpB, WbpE, WbpD and WbpI which act stepwise manner starting from UDP-GlcNAc can be combined in vitro to generate UDP-ManNAc(3NAc)A in a single reaction vessel); Pseudomonas aeruginosa PAO1 [Larkin 2010]

Names used:
- PGN_0002; Porphyromonas gingivalis [Shoji 2014]
- UDP-2-acetamido-3-amino-2,3-dideoxy-D-glucuronic acid3-N-acetyltransferase; Pseudomonas aeruginosa [Wenzel 2005]
- UDP-2-acetamido-3-amino-2,3-dideoxy-glucuronate N-acetyltransferase; Pseudomonas aeruginosa [Westman 2009, Larkin 2009]
- WbpD; Pseudomonas aeruginosa [Wenzel 2005, Westman 2008, Westman 2009, Larkin 2009]
- WlbB; Bordetella petrii [Thoden 2010]

References:
[Wenzel 2005] Wenzel, C.Q.; Daniels, C.; Keates, R.A.; Brewer, D.; Lam, J.S. Evidence that WbpD is an N-acetyltransferase belonging to the hexapeptide acyltransferase superfamily and an important protein for O-antigen biosynthesis in Pseudomonas aeruginosa PAO1 (2005), Mol. Microbiol., 57, 1288-1303.
[Westman 2008] Westman, E.L.; Preston, A.; Field, R.A.; Lam, J.S. Biosynthesis of a rare di-N-acetylated sugar in the lipopolysaccharides of both Pseudomonas aeruginosa and Bordetella pertussis occurs via an identical scheme despite different gene clusters (2008), J. Bacteriol., 190, 6060-6069.
[Larkin 2010] Larkin, A.; Olivier, N.B.; Imperiali, B. Structural analysis of WbpE from Pseudomonas aeruginosa PAO1: a nucleotide sugar aminotransferase involved in O-antigen assembly (2010), Biochemistry, 49, 7227-7237.
[Westman 2009] Westman, E.L.; McNally, D.J.; Charchoglyan, A.; Brewer, D.; Field, R.A.; Lam, J.S. Characterization of WbpB, WbpE, and WbpD and reconstitution of a pathway for the biosynthesis of UDP-2,3-diacetamido-2,3-dideoxy-D-mannuronic acid in Pseudomonas aeruginosa (2009), J. Biol. Chem., 284, 11854-11862.
[Larkin 2009] Larkin, A.; Imperiali, B. Biosynthesis of UDP-GlcNAc(3NAc)A by WbpB, WbpE, and WbpD: enzymes in the Wbp pathway responsible for O-antigen assembly in Pseudomonas aeruginosa PAO1 (2009), Biochemistry, 48, 5446-5455.
[Thoden 2010] Thoden, J.B.; Holden, H.M. Molecular structure of WlbB, a bacterial N-acetyltransferase involved in the biosynthesis of 2,3-diacetamido-2,3-dideoxy-D-mannuronic acid (2010), Biochemistry, 49, 4644-4653.
[Ma 2015] Ma, G.; Cheng, N.; Su, H.; Liu, Y. Exploring the substrate-assisted acetylation mechanism by UDP-linked sugar N-acetyltransferase from QM/MM calculations: The role of residue Asn84 and the effects of starting geometries (2015), RSC Adv., 5, 7781-7788.
[Shoji 2014] Shoji, M.; Sato, K.; Yukitake, H.; Naito, M.; Nakayama, K. Involvement of the Wbp pathway in the biosynthesis of Porphyromonas gingivalis lipopolysaccharide with anionic polysaccharide (2014), Sci. Rep., 4, 5056.